Complex: Classical MHC Ia complex, HLA-A-B2M
Organism: Homo sapiens
Complex Portal accession: CPX-26559
Assembly: Heterotrimer

Antigen-presenting major histocompatibility complex which presents the bound peptide antigen to CD8+ cytotoxic T-lymphocytes. The complex assembles in the endoplasmic reticulum and is transported to the cell surface. Presents primarily viral and tumor-derived peptides

Properties: Two membrane-distal domains (alpha-1 and alpha-2) form a groove that binds to a peptide of 8-11 amino acids. B2M stabilizes the conformational orientation of the peptide binding groove associating with a third domain (alpha-3) and restricts the peptide length in the groove. Polymorphism of the MHC proteins results in different peptide-binding grooves that recognize unique peptides owing to variations in the anchor residues to which peptides dock.

Gene Ontology: antigen processing and presentation of exogenous peptide antigen via MHC class Ib (GO:0002477); regulation of natural killer cell mediated immunity (GO:0002715); MHC class I receptor activity (GO:0032393); MHC class Ib protein complex (GO:0032398)

Components:
peptide antigen (CHEBI:166824), 1 copy
HLA-A (HLA class I histocompatibility antigen, A alpha chain, UniProt P04439), 1 copy
B2M (Beta-2-microglobulin, UniProt P61769), 1 copy

Reactome: R-HSA-167755
PDB structures: 1B0R, 1DUY, 1DUZ, 1EEZ, 1HHI, 1HHG, 1HHJ, 1HLA, 1I1F, 1HSB, 1HHK, 1EEY, 1HHH, 1I1Y, 1QR1, 1QEW, 1S8D, 1QVO, 1I4F, 1S9W, 1T1W, 1S9Y, 1S9X, 1T20, 1T22, 1T21, 1TVH, 1TVB, 1X7Q, 2AV1, 1TMC, 2AV7, 2C7U, 2BCK, 2GIT, 2CLR, 2GTW, 2GT9, 2GTZ, 2GUO, 2HLA, 2HN7, 2V2W, 2VLL, 2X4N, 2X4P, 2X4O, 2V2X, 2X4Q, 2X4R, 2X4S, 2X4T, 2X4U, 2X70, 2XPG, 3BGM, 3BH9, 3BHB, 3BH8, 3BO8, 3D25, 3FQT, 3FQU, 3FQW, 3FQR, 3FQN, 3FQX, 3FT3, 3GIV, 3GSR, 3GSQ, 3GSO, 3GSV, 3FT4, 3FT2, 3GSX, 3GSW, 3H9H, 3H7B, 3HLA, 3GSU, 3HPJ, 3IXA, 3KLA, 3MR9, 3MRB, 3MGT, 3MGO, 3MRE, 3MRD, 3MRG, 3MRH, 3MRI, 3MRC, 3I6L, 3I6K, 3MRF, 3I6G, 3MRJ, 3MRK, 3MRN, 3MRP, 3MRO, 3MRM, 3MRR, 3MRQ, 3NFN, 3MYJ, 3O3B, 3O3A, 3O3E, 3O3D, 3PWJ, 3MRL, 3PWL, 3PWN, 3RL1, 3REW, 3TO2, 3RL2, 3UTQ, 3QFD, 3V5D, 3VXP, 3VXO, 3WL9, 3V5K, 3WLB, 4GKN, 4F7T, 4HWZ, 4GKS, 4I48, 4HX1, 4F7P, 4I4W, 4JFQ, 4JFP, 4K7F, 4L3C, 4L29, 4MJ6, 4MJ5, 4NNX, 4JFO, 4NNY, 4NQV, 4NO5, 4NQX, 4U6X, 4OV5, 4UQ2, 4U6Y, 4WJ5, 4UQ3, 4WU5, 4NO3, 4WU7, 5C0F, 5C0E, 5C0I, 5C0G, 5C0J, 5C0D, 5D9S, 5ENW, 5E00, 5EU3, 5EOT, 5EU4, 5DDH, 5EU5, 5F7D, 5F9J, 5FA3, 5FA4, 5FDW, 5GRD, 5GSD, 5GRG, 5HGA, 5HGB, 5HGD, 5HGH, 5HHN, 5HHQ, 5HHP, 5MEO, 5MEP, 5N6B, 5MER, 5NMK, 5NMH, 5WJL, 5SWQ, 5WSH, 5WWI, 5WJN, 5MEQ, 5WWJ, 5WXD, 5WXC, 6AT9, 6AMT, 6G3J, 6EI2, 6G3K, 5WWU, 6J1W, 6JOZ, 6J2A, 6JP3, 6O9B, 6NCA, 6OPD, 6O9C, 6PTB, 6PBH, 6PTE, 6J29, 6Q3S, 6Q3K, 6SS7, 6SS8, 6SS9, 6SSA, 8DVG, 7UC5, 7MLE, 7L1B, 8VCL, 9ASG, 9ASF, 8VJZ, 7L1C
Evidence: physical interaction evidence used in manual assertion (ECO:0000353); wwpdb:1B0G
References: PMID 9892618, PMID 34176210, PMID 10843695